MNXR182944: diphthine:ammonia ligase (AMP-forming)

Reaction: diphosphate + H(+) + AMP + Diphthamide = ATP + NH4(+) + Diphthine
Mass and charge balanced.
Compounds:
- diphosphate (MNXM11; chebi:33019), HO7P2, charge -3, SMILES [H]OP(=O)([O-])OP(=O)([O-])[O-]
- H(+) (MNXM1; mnx:PROTON), H, charge 1, SMILES [H+]
- AMP (MNXM728294; chebi:456215), C10H12N5O7P, charge -2, SMILES NC1=NC=NC2=C1N=CN2[C@@H]1O[C@H](COP(=O)([O-])[O-])[C@@H](O)[C@H]1O
- Diphthamide (MNXM736861; seedM:cpd11953), C14H23N6O3*2, charge 1, SMILES [*]NC(=O)[C@H](CC1=CNC(CC[C@@H](C(N)=O)[N+](C)(C)C)=N1)NC([*])=O
- ATP (MNXM3; chebi:30616), C10H12N5O13P3, charge -4, SMILES NC1=NC=NC2=C1N=CN2[C@@H]1O[C@H](COP(=O)([O-])OP(=O)([O-])OP(=O)([O-])[O-])[C@@H](O)[C@H]1O
- NH4(+) (MNXM729302; chebi:28938), H4N, charge 1, SMILES [H][N+]([H])([H])[H]
- Diphthine (MNXM735384; seedM:cpd11893), C14H21N5O4*2, charge 0, SMILES [*]NC(=O)[C@H](CC1=CNC(CC[C@@H](C(=O)[O-])[N+](C)(C)C)=N1)NC([*])=O

The same reaction in each source database:
- ModelSEED rxn39410 (diphthine:ammonia ligase (AMP-forming)): ATP + NH3 + Diphthine = PPi + AMP + 2 H+ + Diphthamide
